Caption: (A) Diagram of tetrahydrofolate (THF)-dependent pathway of methionine trans-methylation to homocysteine and the trans-sulfuration pathway from homocysteine to glutathione (GSH) synthesis. MS, methionine synthase; SAH, S-adenosylhomocysteine; SAHH, SAH hydrolase; GSSG, oxidized glutathione disulfide; SAM, S-adenosylmethionine; MTase, methyltransferase. (B) Schematic depiction of purine and pyrimidine nucleotide biosynthesis through the de novo and salvage pathways. Because the biosynthetic pathways within the one-carbon network compete for a limiting pool of folate cofactors and folate-binding proteins can serve as “sinks” that sequester specific folates and thereby inhibit folate-dependent pathways, metformin-induced sequestration of 5-formimino-THF can simultaneously impairs the de novo nucleotide biosynthetic pathway while promoting GSH depletion. The conversion of thymidine and hypoxanthine to nucleotides via the folate-independent salvage pathway can partially rescue breast cancer cells from metformin's toxicity. TK, Thymidylate Kinase; HGPRT, hypoxanthine-guanine phosphoribosyltrans-ferase.
Paper: Metabolomic fingerprint reveals that metformin impairs one-carbon metabolism in a manner similar to the antifolate class of chemotherapy drugs. Bruna Corominas-Faja, et al. Aging (Albany NY). 2012 Jul;4(7):480-498. PMC3433934, Figure 2
Pathway figure: Metabolomic fingerprint reveals that metformin impairs one-carbon metabolism in a manner similar to the antifolate class of chemotherapy drugs
